IGSF22: innate immunity interactions
Curated in InnateDB. Organism: Homo sapiens.

IGSF22 interacts with CEBPD (physical association; IGSF22 dna). chromatin immunoprecipitation array, keratinocyte, breast, PMID 21072181